ComB10 competence protein
KEGG ortholog K12048
Symbol: comB10

Functional classification:
  KEGG Orthology (KO) > Brite Hierarchies > Protein families: signaling and cellular processes > Secretion system
  Secretion system > Type IV secretion system > DNA uptake competence system protein

Cross-references:
  COG: COG2948
  TC: 3.A.7.8.1

References:
  Hofreuter D et al. Topology and membrane interaction of Helicobacter pylori ComB proteins involved in natural transformation competence. Int J Med Microbiol 293:153-65 (2003) doi:10.1078/1438-4221-00258
  Karnholz A et al. Functional and topological characterization of novel components of the comB DNA transformation competence system in Helicobacter pylori. J Bacteriol 188:882-93 (2006) doi:10.1128/JB.188.3.882-893.2006
  Terradot L et al. Structures of two core subunits of the bacterial type IV secretion system, VirB8 from Brucella suis and ComB10 from Helicobacter pylori. Proc Natl Acad Sci U S A 102:4596-601 (2005) doi:10.1073/pnas.0408927102
